Possible Homo sapiens genes, matched automatically to the figure's text: JAK2, GCK, RAD1, NEB, TH, PRLR

Caption: The prolactin pathway. The positions in which the target genes of miR-155 cause action are shown with red stars
Paper: Discovery and function exploration of microRNA-155 as a molecular biomarker for early detection of breast cancer. Xuemin Liu, et al. Breast Cancer. 2021;28(4):806-821. PMC8213678, F8
Pathway figure: Discovery and function exploration of microRNA-155 as a molecular biomarker for early detection of breast cancer
